Diglycerides
Gobiocypris rarus, Comparative Toxicogenomics Database, MeSH D004075

Effects on cell and tissue processes:
- [bisphenol A affects acylglycerol metabolic process] which results in decreased abundance of Diglycerides, in Liver (PMID 33621748)
- [bisphenol A affects lipid metabolic process] which results in decreased abundance of Diglycerides, in Liver (PMID 33621748)
- [bisphenol A affects lipid metabolic process] which results in decreased abundance of Diglycerides, in Testis (PMID 37742580)
